Heme A biosynthesis in Methylorubrum extorquens (strain PA1) (Methylobacterium extorquens)

Class: Porphyrin-containing compound metabolism

Sub-pathway: heme A from heme O
Step 1 of 1: Heme A synthase, gene ctaA (Mext_1607), UniProt A9W350, EC 1.17.99.9
  Fe(II)-heme o + 2 A + H2O => Fe(II)-heme a + 2 AH2 [RHEA:63388]
  Cofactors: heme b
  Location: Cell membrane; Multi-pass membrane protein
  Function: Catalyzes the conversion of heme O to heme A by two successive hydroxylations of the methyl group at C8. The first hydroxylation forms heme I, the second hydroxylation results in an unstable dihydroxymethyl group, which spontaneously dehydrates, resulting in the formyl group of heme A.
  Evidence for the pathway: by sequence model
